CCNE1 (Homo sapiens): relations recorded in Comparative Toxicogenomics Database
Gene-to-gene relations here were derived automatically, often by joining two papers through a shared chemical. They need not mean that one gene acts on the other.

CCNE1 has its expression controlled by ATG4A [PMID 29179951]; CDKN1A [PMID 28757460]; E2F1 [PMID 7623816, 8618861, 9192872, 12101096, 14633988, 16179649 and 1 more]; EGF; GSK3B [PMID 20540935]; HMGA2 [PMID 27071802]; HNRNPA1 [PMID 34822839]; HSPA1A [PMID 20540935]; IL2 [PMID 12421932]; MYC [PMID 25933419]; NFE2L2 [PMID 33261869]; NOG [PMID 27188386]; NOTCH1 [PMID 34048126]; NQO1 [PMID 33261869]; PKM [PMID 36336208]; SETD7 [PMID 25124555]; TNF; TP53 [PMID 34042274]; TSHR [PMID 30543897].
CCNE1 has its state changed by ABCB1 [PMID 12934110, 15112361, 15861398, 25124555]; ABCC1 [PMID 10850458, 12018890, 23052202]; ABCG2 [PMID 19232821, 20839231, 25124555, 37660740]; ADIPOQ [PMID 19081562, 23624423]; AKR1B1 [PMID 25124555, 37257577]; AKR1C3 [PMID 19010312, 20036328, 23624423]; ALDH1A1 [PMID 16765349, 16766008, 27793605]; ALDH1A2 [PMID 10862743, 12547725, 16166285, 16368932, 16765349, 16766008 and 5 more]; ALDH1A3 [PMID 16207763, 16765349, 16766008, 16836633, 17473173, 17526768 and 2 more]; AQP9 [PMID 10850458, 15336539, 16968895, 19100828, 23563754, 25953102]; BMP15 [PMID 22366471, 23624423]; BMP2 [PMID 23313114, 23624423]; CGA [PMID 19501113, 20378682, 22451503, 23624423]; CGB3 [PMID 8263139, 18191855, 19368227, 20130263, 22429990, 22461451 and 2 more]; CGB5 [PMID 8263139, 18191855, 19368227, 20130263, 22429990, 22461451 and 2 more]; CGB8 [PMID 8263139, 18191855, 19368227, 20130263, 22429990, 22461451 and 2 more]; CKS1B; COMT [PMID 15288375, 23624423]; CSF3 [PMID 10850458, 22940758]; CYP19A1 [PMID 9435150, 16024248, 16030167, 16054388, 16569475, 21259292 and 4 more]; CYP1A1 [PMID 23624423, 31374317]; CYP26A1 [PMID 16765349, 16766008, 18059332]; CYP26B1 [PMID 16765349, 16766008, 29379198]; CYP2C19 [PMID 9714305, 23624423]; ESR1 [PMID 16061840, 20839231, 23624423, 31689473].
CCNE1 has its state changed by ESRRA [PMID 20351196, 23624423]; FGF8 [PMID 23624423]; FGF9 [PMID 22798350, 23624423]; FSHB [PMID 8263139, 17028438, 18535249, 19081562, 19501113, 22067323 and 12 more]; GCLC [PMID 20839231]; GDF9 [PMID 22366471, 23624423]; GPER1 [PMID 23624423]; HCAR2 [PMID 16386710, 16765349, 16766008]; HCAR3 [PMID 16386710, 16765349, 16766008]; HMOX1 [PMID 16765349, 16766008, 21660147]; HSD17B1 [PMID 16054388, 18855374, 23624423]; HSD17B12 [PMID 16166196, 17280614, 17641292, 23624423]; HSD17B2 [PMID 16054388, 23624423]; HSD17B4 [PMID 16054388, 23624423]; HSD17B7 [PMID 16054388, 23624423]; IGF1 [PMID 17656051, 19081562, 21239528, 21315524, 22798350, 23152920 and 2 more]; IGF2 [PMID 23624423, 24055520]; LHB [PMID 8263139, 19394185, 23433069, 23624423]; MT1A [PMID 20839231, 22995156]; MT2A [PMID 20303360, 20839231, 21328412]; NAMPT [PMID 23315983, 23624423]; PPARG [PMID 16765349, 16766008]; PRL [PMID 2943108, 12650681, 23624423]; PTGDS [PMID 16386710, 16765349, 16766008]; PTGS1 [PMID 16386710, 16765349, 16766008].
CCNE1 has its state changed by RDH10 [PMID 16765349, 16766008, 16982809]; SDR16C5 [PMID 16765349, 16766008, 27793605]; SETD7 [PMID 25124555]; SLC11A2 [PMID 12388109, 20839231, 22562489, 28904291]; SLC22A1 [PMID 12934110, 24947867]; SLC22A4 [PMID 25124555, 37453608]; SLC22A5 [PMID 25124555, 37453608]; SLC29A4 [PMID 25124555, 37453608]; SLC2A1 [PMID 10850458, 17064664]; SLC31A1 [PMID 21592546, 25594011]; SLC39A14 [PMID 20839231, 28904291]; SLC39A8 [PMID 20839231, 22345571, 26102734, 34822840]; SLC47A1 [PMID 20839231, 27871888]; SLC47A2 [PMID 20839231, 27871888]; SLC9A1 [PMID 25124555]; SLCO1A2 [PMID 12934110, 24947867]; SLCO1B1 [PMID 12934110, 24947867]; SLCO1B3 [PMID 12934110, 24947867]; SLCO2A1 [PMID 12934110, 24947867]; SLCO2B1 [PMID 12934110, 24947867]; SLCO5A1 [PMID 12934110, 24947867]; SULT1E1 [PMID 23624423]; TBX19 [PMID 16390921, 23624423]; TGFB1 [PMID 18635743, 23624423]; TNF [PMID 16030167, 20839231, 22345571, 23624423].
CCNE1 has its state changed by TRPM7 [PMID 20839231, 32080757]; TRPV5 [PMID 20839231, 23968883]; TRPV6 [PMID 20839231, 21146870, 23968883].
CCNE1 is affected by (-)-citrinin [PMID 30428381]; (-)-demecolcine [PMID 23649840]; (S)-naringenin [PMID 30153467, 36235125]; (Z)-3-butylidenephthalide [PMID 16987298]; 1,2,5,6,9,10-hexabromocyclododecane [PMID 26804032]; 15-deoxy-delta(12,14)-prostaglandin J2 [PMID 15729575]; 17beta-estradiol [PMID 15897899, 23624423, 24481588, 25210133, 25616260, 26344002 and 4 more]; 2,2',4,4'-Tetrabromodiphenyl ether [PMID 26988655]; 2,3,7,8-tetrachlorodibenzodioxine [PMID 27312872]; 2-(2-amino-3-methoxyphenyl)chromen-4-one [PMID 17273796]; 2-hydroxyoleic acid [PMID 16027227]; 3,3',5-triiodo-L-thyronine [PMID 16021636]; 3-methyladenine [PMID 36336208]; 4,4'-sulfonyldiphenol [PMID 28808208, 30684532]; 4-(N-nitrosomethylamino)-1-(3-pyridyl)butan-1-one [PMID 30236600]; 4-nonylphenol [PMID 26804032]; 5,7-dihydroxy-4'-methoxyflavone [PMID 36740148]; 5-fluorouracil [PMID 9930367, 15342418, 16101138, 18930000, 31587439]; 5-formyltetrahydrofolic acid [PMID 15342418]; 5-methoxypsoralen [PMID 30576070]; 9-Methoxycamptothecin [PMID 23369935]; Arsenic [PMID 11134558]; Arsenic Trioxide [PMID 10850458, 12480548, 12962562, 19236751, 19379560, 29159499 and 2 more]; Aspidin [PMID 23628508]; Atropine [PMID 17390078].
CCNE1 is affected by Butylparaben [PMID 24481588]; CGP 52608 [PMID 28238834]; Cardanol [PMID 26694491]; Copper [PMID 20931265, 30911355]; FR900359 [PMID 37730182]; GW 3965 [PMID 31437187]; GW 4064 [PMID 31437187]; Glyphosate [PMID 24073338, 29890199, 31295307]; Isoliensinine [PMID 26219228]; LY294002 [PMID 14757120, 15601625]; Lactic Acid [PMID 30851411, 36336208]; Licochalcone B [PMID 33647349]; N(alpha)-methyl-L-tryptophan [PMID 31054353]; Nicotine [PMID 20061081]; Nonylphenol [PMID 27260121]; Panduratin A [PMID 16497706]; Resveratrol [PMID 11481417, 11507064, 11577002, 12392819, 15670636, 16317118 and 3 more]; Ro 41-5253 [PMID 12421932]; Rosiglitazone [PMID 15729575]; Sanggenon C [PMID 37346933]; Silver [PMID 22546375]; U0126 [PMID 14757120, 18512153, 22101421, 23624423]; Vincristine [PMID 23649840]; Zinc deficiency [PMID 18593933]; acetylsalicylic acid [PMID 20457246].
CCNE1 is affected by acid [PMID 18512153]; acrylamide [PMID 28959563, 32763439]; acrylonitrile [PMID 30236600, 33132245]; acteoside [PMID 17634406]; afimoxifene [PMID 15665275, 23624423]; aflatoxin B1 [PMID 22100608, 23630614, 25378103, 27153756, 28965971]; all-trans-retinoic acid [PMID 11675954, 12421932, 15194426, 16054129, 16765349, 16766008 and 3 more]; allose [PMID 18930000]; alvocidib [PMID 15014036]; amlodipine [PMID 17217918]; amsacrine [PMID 11774253]; andrographolide [PMID 23845849]; antroquinonol [PMID 19723512]; arotinoid acid [PMID 12421932]; atrazine [PMID 31315571, 34146662, 34435054]; benzo[a]pyrene [PMID 19027820, 19770486, 20713471, 27901495, 30236600, 32234424 and 1 more]; benzo[a]pyrene diol epoxide I [PMID 19150397]; benzoates [PMID 29472718]; berberine [PMID 16505103]; bis(2-ethylhexyl) phthalate [PMID 25701202, 30543897, 31163220]; bisphenol A [PMID 21786754, 25933419, 28808208, 29128613, 29275510, 30816183 and 5 more]; bisphenol F [PMID 28808208]; brassinolide [PMID 20833159]; cadmium atom [PMID 20839231, 22666406, 24376830, 27071802, 35301059, 35753640 and 1 more]; cadmium dichloride [PMID 20219890, 26385184, 26472689, 29179951, 32512071].
CCNE1 is affected by caffeine [PMID 35688186]; calciol [PMID 12907249]; camptothecin [PMID 30851366]; cannabidiol [PMID 21542829, 31349651, 32992648, 33244087, 36519830]; carbamazepine [PMID 24752500]; chelator [PMID 30911355]; ciprofloxacin [PMID 10741713]; cisplatin [PMID 21592546, 27514524, 27594783, 32562082]; copper(II) sulfate [PMID 19549813]; coumarin [PMID 32578917]; coumestrol [PMID 28986287]; crocidolite asbestos [PMID 17331233, 21570478]; curcumin [PMID 17148446, 18156803, 36640941]; cyclosporin A [PMID 25562108]; cyprodinil [PMID 26344002]; daunorubicin [PMID 12656675]; deguelin [PMID 29512685]; desferrioxamine B [PMID 11468187]; diclofenac [PMID 24752500]; dioscin [PMID 33359023]; dioxygen [PMID 32992648]; disodium selenite [PMID 16705456]; dorsomorphin [PMID 27188386]; doxorubicin [PMID 16036217, 25124555]; entinostat [PMID 15059916].
CCNE1 is affected by estriol [PMID 23624423]; ethidium [PMID 15897899]; fenhexamid [PMID 26344002, 33484789]; flavanones [PMID 21616090]; fludioxonil [PMID 27539251]; fluoxetine [PMID 18371935]; folic acid [PMID 16361273]; fulvestrant [PMID 20215421, 26344002, 27539251, 28808208, 33484789]; gadolinium trichloride [PMID 19184457]; gallic acid [PMID 22245431]; gamma-linolenic acid [PMID 15318936]; gamma-tocopherol [PMID 12368234, 31587439]; gingerol [PMID 28249781]; ginsenoside Rg1 [PMID 15606011]; hexachlorobenzene [PMID 28215542]; hexanone [PMID 14757120]; hydrogen chloride [PMID 15046208]; hydroxyurea [PMID 11468187]; indole-3-methanol [PMID 15611077, 16082211]; isoprene [PMID 30236600]; isosilybin A [PMID 18435416]; lactacystin [PMID 18156803]; lapatinib [PMID 15665275]; lycopene [PMID 16886892, 17337101]; malathion [PMID 30769050].
CCNE1 is affected by menadione [PMID 20044591]; metformin [PMID 29309887]; methyl isocyanate [PMID 19513903]; methylisothiazolinone [PMID 31629900]; methylparaben [PMID 24481588]; mifepristone [PMID 17545545]; naringin [PMID 18296682, 18951945]; nickel atom [PMID 25583101]; niclosamide [PMID 36318118]; ochratoxin A [PMID 30428381, 31154016]; olaparib [PMID 29567272]; omacetaxine mepesuccinate [PMID 31726078]; orlistat [PMID 30667213]; oxaliplatin [PMID 15204521]; ozone [PMID 32992648]; paclitaxel [PMID 29309887]; palbociclib [PMID 17537993, 21880723, 23708653]; paracetamol [PMID 22230336, 33387578]; parathion [PMID 17390078]; perfluorooctanoic acid [PMID 25868421, 32068100, 35346789]; phenethyl caffeate [PMID 16766008]; phenethyl isothiocyanate [PMID 26678675]; phorbol 13-acetate 12-myristate [PMID 12421932, 24073338]; phosphatidylcholine(1+) [PMID 21695227]; pinostrobin [PMID 37777166].
CCNE1 is affected by pinosylvin [PMID 23333577]; pioglitazone [PMID 15729575]; propylparaben [PMID 24481588]; quercetin [PMID 12589822, 12934110, 21632981, 22431435, 25293876, 27514524 and 1 more]; ribavirin [PMID 33577917]; rubitecan [PMID 21695227]; silibinin [PMID 18435416]; silicon dioxide [PMID 25351596, 29341224]; silver(1+) nitrate [PMID 22831968]; sirolimus [PMID 36640941]; sodium arsenite [PMID 20336670, 29039521, 33261869, 34032870]; sorafenib [PMID 18512153]; spiromesifen [PMID 36464354]; sulindac [PMID 16488075]; tamoxifen [PMID 12602925, 12866041, 15642790, 20215421, 30153467, 32530119 and 1 more]; taurocholic acid [PMID 18512153]; teriflunomide [PMID 12181422, 19174558]; tert-butyl hydroperoxide; tetracaine [PMID 34822839]; thiosemicarbazone [PMID 20931265]; titanium dioxide [PMID 23825117]; tocopherol [PMID 12504091]; topotecan [PMID 15923621]; trichostatin A [PMID 15179185, 24935251]; troglitazone [PMID 11834241, 15729575, 20540935].
CCNE1 is affected by tyrphostin AG 1478 [PMID 15923621, 26385184]; ursolic acid [PMID 24802810]; valproic acid [PMID 22580532, 23179753, 24383497, 24935251, 25979313, 26272509 and 2 more]; vemurafenib [PMID 27169980]; vorinostat [PMID 23686769]; wortmannin [PMID 26385184]; zearalenone [PMID 28965971].
CCNE1 is in a complex with CDK1; CDK2 [PMID 8560263, 14681455, 15838514, 17409098]; CDKN1A; CDKN1B [PMID 17409098]; E2F1; HDAC2; RORA.